SLC35D4 (chromosome 18 open reading frame 45)
Signalling relations curated in SPIKE. Organism: Homo sapiens.

- Interacts with: MDFI (Y2H) [PMID 16189514, 17145710]